Pathway figure: Neurospora silencing pathways
Paper: Lessons from the Genome Sequence of Neurospora crassa: Tracing the Path from Genomic Blueprint to Multicellular Organism. Katherine A. Borkovich, et al. Microbiol Mol Biol Rev. 2004 Mar;68(1):1-108. PMC362109, F4

Caption: Neurospora silencing pathways. The stages of the life cycle of Neurospora are presented, indicating points where the various gene silencing pathways are active. Quelling is a post-transcriptional gene silencing (PTGS) pathway that is active in the vegetative phase of the life cycle, from germination of ascospores or conidia to formation of the mycelium and differentiation of conidiophores and conidia. RIP and meiotic silencing are silencing pathways that are specific to the sexual cycle but differ in their molecular mechanisms. RIP scans for the presence of duplicated copies of DNA fragments present in the genomes destined to participate in meiosis. Duplicated regions are inundated with a series of transition mutations, and most of the remaining nonmutated cytosine bases are methylated. This process occurs in the heterokaryotic ascogeneous tissue formed following fertilization but prior to karyogamy. Meiotic silencing, like quelling, is a PTGS-like mechanism that is activated when a discrete region of DNA fails to sense (i.e., trans-sense) an equivalent region in the opposite chromosome. This failure of trans-sensing in turn triggers the silencing of all genes contained in the loop of unpaired DNA.
